Possible Homo sapiens genes, matched automatically to the figure's text: SMC3

Caption: Cohesin code for cohesion and condensation. Lysine residues K112 and K113 of Smc3 are both acetylated in vivo by Eco1. Acetylation of K113 appears essential for cohesion establishment during S phase. Even though K112 is similarly acetylated during S phase, it is the unacetylated form of K112 that supports chromosome condensation. Analysis of Smc3 peptides suggests a step-wise acetylation pathway on the basis of the recovery of both diacetylated (K112, K113) and mono-acetylated (K113) fragments. At present, monoacetylated K112 cannot be excluded as a path to diacetylation. Thus, unacetylated Smc3 could become bi-acetylated and then monoacetylated via numerous paths. On the basis of the differential roles of acetylation in cohesion and condensation, coupled with the peptide mapping studies, we hypothesize a cohesin code algorithm that mediates these processes in a stepwise fashion. Lysine residue K931 is also highly conserved through evolution and, thus, may have a regulatory role. Acetylation reactions that appear to promote cohesion are shown in red, those that seem to promote condensation are shown in blue.
Paper: Cohesin codes – interpreting chromatin architecture and the many facets of cohesin function. Soumya Rudra, et al. J Cell Sci. 2013 Jan 1;126(1):31-41. PMC3603509, F3
Pathway figure: Cohesin code for cohesion and condensation
